SBML model, repository sybila/biodivine-boolean-models: Regulation of the L-arabinose operon of Escherichia coli.

Publication: PMID 28639170

The lactose operon in Escherichia coli was the first known gene regulatory network, and it is frequently used as a prototype for new modeling paradigms. Historically, many of these modeling frameworks use differential equations. More recently, Stigler and Veliz-Cuba proposed a Boolean network model that captures the bistability of the system and all of the biological steady states. In this paper, we model the wellknown arabinose operon in E. coli with a Boolean network. This has several complex features not found in the lac operon, such as a protein that is both an activator and repressor, a DNA looping mechanism for gene repression, and the lack of inducer exclusion by glucose. For 11 out of 12 choices of initial conditions, we use computational algebra and Sage to verify that the state space contains a single fixed point that correctly matches the biology. The final initial condition, medium levels of arabinose and no glucose, successfully predicts the system’s bistability. Finally, we compare the state space under synchronous and asynchronous update, and see that the former has several artificial cycles that go away under a general asynchronous update.

Compartments: extracellular; cytosol

Species
- Ae: symbol S_1; in extracellular; fixed. extracellular arabinose (high levels)
- Ara-: symbol S_4; in extracellular; fixed. AraC protein (unbound to arabinose)
- Aem: symbol S_6; in extracellular; fixed. extracellular arabinose (at least medium levels)
- Ge: symbol S_7; in extracellular; fixed. extracellular glucose
- MT: symbol S_2; in cytosol; initial 0; levels 0-1. mRNA of the transport genes (araEFGH)
- E: symbol S_3; in cytosol; initial 0; levels 0-1. enzymes AraA, AraB, and AraD, coded for by the structural genes
- C: symbol S_5; in cytosol; initial 0; levels 0-1. cAMP-CAP protein complex
- Am: symbol S_8; in cytosol; initial 0; levels 0-1. intracellular arabinose (medium levels)
- L: symbol S_9; in cytosol; initial 0; levels 0-1. DNA loop
- T: symbol S_10; in cytosol; initial 0; levels 0-1. transport proteins, coded for by the transport genes
- A: symbol S_11; in cytosol; initial 0; levels 0-1. intracellular arabinose (high levels)
- Ara+: symbol S_12; in cytosol; initial 0; levels 0-1. arabinose-bound AraC protein
- MS: symbol S_13; in cytosol; initial 0; levels 0-1. mRNA of the structural genes (araBAD)

Logical rules
- MT: level 1 if S_12 = 1 and S_5 = 1; otherwise 0
   inputs: C (activates), Ara+ (activates)
   Ara+ in conjunction with C activates MT.
- E: level 1 if S_13 = 1; otherwise 0
   inputs: MS (activates)
   MS activates E.
- C: level 1 if not (S_7 = 1); otherwise 0
   inputs: Ge (inhibits)
   Ge inhibits C.
- Am: level 1 if S_1 = 1 or S_6 = 1 and S_10 = 1; otherwise 0
   inputs: Aem (activates), T (activates), Ae (activates)
   Ae activates Am. Aem in conjunction with T activates Am.
- L: level 1 if S_4 = 1 and not (S_12 = 1); otherwise 0
   inputs: Ara- (activates), Ara+ (inhibits)
   Ara- activates L. Ara+ inhibits L and is dominant to Ara-.
- T: level 1 if S_2 = 1; otherwise 0
   inputs: MT (activates)
   MT activates T.
- A: level 1 if S_1 = 1 and S_10 = 1; otherwise 0
   inputs: T (activates), Ae (activates)
   Ae in conjunction with T activates A.
- Ara+: level 1 if S_4 = 1 and (S_8 = 1 or S_11 = 1); otherwise 0
   inputs: Am (activates), Ara- (activates), A (activates)
   Ara- in conjunction with A or Am activates Ara+.
- MS: level 1 if S_12 = 1 and S_5 = 1; otherwise 0
   inputs: C (activates), Ara+ (activates), L (inhibits)
   Ara+ in conjunction with C activates MS. L inhibits MS and is dominant over Ara+.